CDP-Diacylglycerol Biosynthesis in Acetobacter fabarum
Subsystem of Ankrah2021 - Genome scale metabolic model of Drosophila gut microbe Acetobacter fabarum (BioModels MODEL2002040002), a genome-scale metabolic model of Acetobacter fabarum. It holds 14 reactions and 3 genes.

1. Acyl-(acyl carrier protein):phosphate acyltransferase (C12:0) (ACPPAT120)
   Dodecanoyl-ACP (n-C12:0ACP) + H+ + Phosphate -> acyl carrier protein + Dodecanoly-phosphate (n-C12:0)  (cytoplasm)
   Genes: HK20_11555 and HK20_01365

2. Acyl-phosphate:glycerol-3-phosphate acyltransferase (C12:0) (APG3PAT120)
   Dodecanoly-phosphate (n-C12:0) + Glycerol 3-phosphate -> 1-dodecanoyl-sn-glycerol 3-phosphate + H+ + Phosphate  (cytoplasm)
   Genes: HK20_10250

3. Acyl-(acyl carrier protein):phosphate acyltransferase (C14:0) (ACPPAT140)
   H+ + Myristoyl-ACP (n-C14:0ACP) + Phosphate -> acyl carrier protein + Tetradecanoyl-phosphate (n-C14:0)  (cytoplasm)
   Genes: HK20_11555 and HK20_01365

4. Acyl-phosphate:glycerol-3-phosphate acyltransferase (C14:0) (APG3PAT140)
   Glycerol 3-phosphate + Tetradecanoyl-phosphate (n-C14:0) -> 1-tetradecanoyl-sn-glycerol 3-phosphate + H+ + Phosphate  (cytoplasm)
   Genes: HK20_10250

5. Acyl-(acyl carrier protein):phosphate acyltransferase (C14:1) (ACPPAT141)
   H+ + Phosphate + cis-tetradec-7-enoyl-[acyl-carrier protein] (n-C14:1) -> acyl carrier protein + Tetradecanoyl-phosphate (n-C14:1)  (cytoplasm)
   Genes: HK20_11555 and HK20_01365

6. Acyl-phosphate:glycerol-3-phosphate acyltransferase (C14:1) (APG3PAT141)
   Glycerol 3-phosphate + Tetradecanoyl-phosphate (n-C14:1) -> 1-tetradec-7-enoyl-sn-glycerol 3-phosphate + H+ + Phosphate  (cytoplasm)
   Genes: HK20_10250

7. Acyl-(acyl carrier protein):phosphate acyltransferase (C16:0) (ACPPAT160)
   H+ + Palmitoyl-ACP (n-C16:0ACP) + Phosphate -> acyl carrier protein + Hexadecanoyl-phosphate (n-C16:0)  (cytoplasm)
   Genes: HK20_11555 and HK20_01365

8. Acyl-phosphate:glycerol-3-phosphate acyltransferase (C16:0) (APG3PAT160)
   Glycerol 3-phosphate + Hexadecanoyl-phosphate (n-C16:0) -> 1-hexadecanoyl-sn-glycerol 3-phosphate + H+ + Phosphate  (cytoplasm)
   Genes: HK20_10250

9. Acyl-(acyl carrier protein):phosphate acyltransferase (C16:1) (ACPPAT161)
   H+ + cis-hexadec-9-enoyl-[acyl-carrier protein] (n-C16:1) + Phosphate -> acyl carrier protein + Hexadecanoyl-phosphate (n-C16:1)  (cytoplasm)
   Genes: HK20_11555 and HK20_01365

10. Acyl-phosphate:glycerol-3-phosphate acyltransferase (C16:1) (APG3PAT161)
   Glycerol 3-phosphate + Hexadecanoyl-phosphate (n-C16:1) -> 1-hexadec-9-enoyl-sn-glycerol 3-phosphate + H+ + Phosphate  (cytoplasm)
   Genes: HK20_10250

11. Acyl-(acyl carrier protein):phosphate acyltransferase (C18:0) (ACPPAT180)
   H+ + Octadecanoyl-ACP (n-C18:0ACP) + Phosphate -> acyl carrier protein + Octadecanoyl-phosphate (n-C18:0)  (cytoplasm)
   Genes: HK20_11555 and HK20_01365

12. Acyl-phosphate:glycerol-3-phosphate acyltransferase (C18:0) (APG3PAT180)
   Glycerol 3-phosphate + Octadecanoyl-phosphate (n-C18:0) -> 1-octadecanoyl-sn-glycerol 3-phosphate + H+ + Phosphate  (cytoplasm)
   Genes: HK20_10250

13. Acyl-(acyl carrier protein):phosphate acyltransferase (C18:1) (ACPPAT181)
   H+ + cis-octadec-11-enoyl-[acyl-carrier protein] (n-C18:1) + Phosphate -> acyl carrier protein + Octadecanoyl-phosphate (n-C18:1)  (cytoplasm)
   Genes: HK20_11555 and HK20_01365

14. Acyl-phosphate:glycerol-3-phosphate acyltransferase (C18:1) (APG3PAT181)
   Glycerol 3-phosphate + Octadecanoyl-phosphate (n-C18:1) -> 1-octadec-11-enoyl-sn-glycerol 3-phosphate + H+ + Phosphate  (cytoplasm)
   Genes: HK20_10250